# conjugal transfer pilus assembly protein TraE
KEGG ortholog K12067
Symbol: traE

Functional classification:
* KEGG Orthology (KO) > Brite Hierarchies > Protein families: signaling and cellular processes > Secretion system
* Secretion system > Type IV secretion system > Conjugal transfer pilus assembly protein

Cross-references:
* TC: 3.A.7.11.1

References:
* Hamilton HL et al. Neisseria gonorrhoeae secretes chromosomal DNA via a novel type IV secretion system. Mol Microbiol 55:1704-21 (2005) doi:10.1111/j.1365-2958.2005.04521.x
